Relations of Homo sapiens SNORD115-12 in Comparative Toxicogenomics Database, through Pathway Commons

SNORD115-12 is affected by aflatoxin B1 [PMID 27153756]; cadmium atom [PMID 24376830]; valproic acid [PMID 29154799].